JWH-073
Homo sapiens, Comparative Toxicogenomics Database, MeSH C568258

JWH-073 binds to protein:
- CNR1, CNR2, HTR2B (PMID 27449567)

JWH-073 results in decreased activity of protein:
- KCNH2 (PMID 27449567)

Interactions in context:
- JWH-073 inhibits the reaction [3-(2-hydroxy-4-(1,1-dimethylheptyl)phenyl)-4-(3-hydroxypropyl)cyclohexanol binds to CNR2 protein] (PMID 23537664)
- JWH-073 metabolite inhibits the reaction [3-(2-hydroxy-4-(1,1-dimethylheptyl)phenyl)-4-(3-hydroxypropyl)cyclohexanol binds to CNR2 protein] (PMID 23537664)
- JWH-073 inhibits the reaction [Serotonin binds to and results in increased activity of HTR2B protein] (PMID 27449567)

Effects on cell and tissue processes:
- JWH-073 affects cellular response to toxic substance, in MCF-7 Cells (PMID 23494106)
- JWH-073 affects cellular response to toxic substance, in Mouth Mucosa, Epithelial Cells, Cell Line, Tumor (PMID 23494106)
- JWH-073 results in decreased response to estrogen, in Bone Marrow, Cell Line (PMID 23494106)
